An enzyme

## Reaction
- Hydrolysis of peptides of at least six residues, with bulky hydrophobic residues in the P1' position. Shows a preference for hydrophobic doublets such as -Phe!Phe- and -Phe!Leu- in somatostatin-(1-14)-peptide and dynorphin A-(1-6)-peptide, respectively

Name of this enzyme: dactylysin
EC 3.4.24.60
Class: Hydrolases > Acting on peptide bonds (peptidases) > Metalloendopeptidases
Also called: peptide hormone inactivating endopeptidase; PHIE

## Comment
- An endopeptidase of 100 kDa secreted from the skin of the amphibian, Xenopus laevis (Dactyletre du Cap). Resembles neprilysin in insensitivity to 1 muM captopril, but differs from it in being insensitive to thiorphan (1 muM) and unable to digest [Met5]enkephalin, [Leu5]enkephalin, oxytocin, and substance P-(7-11)-peptide. A similar endopeptidase is found in human neuroblastoma cells [2]

## History
- EC 3.4.24.60 created 1995

## References
- Carvalho KM et al. A peptide-hormone-inactivating endopeptidase in Xenopus laevis skin secretion. Proc Natl Acad Sci U S A 89:84-8 (1992) PMID:1729723
- Delporte C et al. A new metallo- endopeptidase from human neuroblastoma NB-OK-1 cells which inactivates atrial natriuretic peptide by selective cleavage at the Ser123-Phe124 bond. Biochem Biophys Res Commun 182:158-64 (1992) PMID:1531011
- Joudiou C et al. Characterization of the thermolysin-like cleavage of biologically active peptides by Xenopus laevis peptide hormone inactivating enzyme. Biochemistry 32:5959-66 (1993) PMID:8507636
